a L-2,3-diaminopropanoyl-[SulM L-2,3-diaminopropanoate-carrier protein domain] (cpd48434) in ModelSEED biochemistry

formula C17H33N5O9PR2S, charge 1; SMILES *[NH2+][C@@H](COP(=O)([O-])OCC(C)(C)[C@@H](O)C(=O)NCCC(=O)NCCSC(=O)[C@@H](N)C[NH3+])C(*)=O

MetaCyc 2-3-DAP-SulM

Formed in:
- (L-2,3-diaminopropanoatel)adenylate + a [SulM L-2,3-diaminopropanoate-carrier protein domain] <=> AMP + H+ + a L-2,3-diaminopropanoyl-[SulM L-2,3-diaminopropanoate-carrier protein domain] (rxn57962)
- ATP + L-2,3-Diaminopropionate + a [SulM alanyl-carrier protein domain] <=> PPi + AMP + a L-2,3-diaminopropanoyl-[SulM L-2,3-diaminopropanoate-carrier protein domain] (rxn58343)
Consumed in:
- a L-2,3-diaminopropanoyl-[SulM L-2,3-diaminopropanoate-carrier protein domain] + a D-glutamyl-gamma-D-alanyl-[SulM alanyl-carrier protein domain] <=> a D-glutamyl-gamma-D-alanyl-L-2,3-diaminopropanoyl-[SulM L-2,3-diaminopropanoate-carrier protein domain] + a [SulM alanyl-carrier protein domain] (rxn58246)